# Pi4k2a, phosphatidylinositol 4-kinase type 2 alpha (Mus musculus)

Lipid-related gene in the LIPID MAPS Proteome Database (LMP004346). Gene ID 84095. UniProt Q2TBE6.

Synonyms: Pi4k2
Alternate names: phosphatidylinositol 4-kinase type 2-alpha; phosphatidylinositol 4-kinase type II-alpha
Map Location: 19 C3 19 35.74 cM
EC Number: 2.7.1.67
Catalytic Activity: ATP + 1-phosphatidyl-1D-myo-inositol = ADP + 1-phosphatidyl-1D-myo-inositol 4-phosphate.
Function: Together with PI4K2B and the type III PI4Ks (PIK4CA and PIK4CB) it contributes to the overall PI4-kinase activity of the cell. The phosphorylation of phosphatidylinositol (PI) to PI4P is the first committed step in the generation of phosphatidylinositol 4,5-bisphosphate (PIP2), a precursor of the second messenger inositol 1,4,5-trisphosphate (InsP3). Contributes to the production of InsP3 in stimulated cells. This lipid kinase is the major phosphatidylinositol 4-phosphate (PI4P) producer in the Golgi apparatus, it generates more than 50% of this molecule which is essential for the identity of the organelle, protein sorting and membrane trafficking (By similarity). {ECO:0000250}.
Ptm: Palmitoylated by ZDHHC3 and ZDHHC7 in the CCPCC motif. Palmitoylation is cholesterol-dependent, and required for TGN localization (By similarity). {ECO:0000250}.
Similarity: Belongs to the PI3/PI4-kinase family. Type II PI4K subfamily. {ECO:0000305}.
Similarity: Contains 1 PI3K/PI4K domain. {ECO:0000305}.
Subcellular Location: Cytoplasm {ECO:0000250}. Golgi apparatus, trans-Golgi network membrane {ECO:0000250}; Lipid-anchor {ECO:0000250}. Membrane raft {ECO:0000250}. Endosome {ECO:0000250}. Cytoplasmic vesicle {ECO:0000250}. Cell projection, dendrite {ECO:0000269 PubMed:21998198}. Cell junction, synapse, presynaptic cell membrane {ECO:0000269 PubMed:21998198}. Cell junction, synapse, synaptosome {ECO:0000269 PubMed:21998198}. Mitochondrion {ECO:0000269 PubMed:21998198}. Note=Found in subdomains of the plasma membrane termed non-caveolar membrane rafts. Enriched in neurite tips and neuron projections in a BLOC- 1- and AP-3-complexes-dependent manner (By similarity). Localized in neuronal cell body. Transported from neuronal cell body to neuron projections in a BLOC-1- and AP-3-complexes-dependent manner. {ECO:0000250}.
Subunit: Associates with the BLOC-1 and the AP-3 complexes; the BLOC-1 complex is required for optimal binding of PI4K2A to the AP-3 complex. Interacts with BLOC1S5 and DTNBP1 (By similarity). Interacts with FOS; this interaction may enhance phosphatidylinositol phosphorylation activity. {ECO:0000250, ECO:0000269 PubMed:22105363}.
KEGG pathways: Inositol phosphate metabolism
Reactome pathways: Synthesis of PIPs at the early endosome membrane; Synthesis of PIPs at the plasma membrane
GO function: 1-phosphatidylinositol 4-kinase activity (IEA); AP-3 adaptor complex binding (ISS); ATP binding (IEA)
GO process: basophil degranulation (IEA); phosphatidylinositol biosynthetic process (IEA)
GO component: BLOC-1 complex (IEA); Golgi apparatus (IEA); cell junction (IEA); cytoplasmic vesicle (ISS); dendrite (IDA); early endosome membrane (IEA); endosome (ISS); exocytic vesicle (IEA); growing cell tip (ISS); host cell presynaptic membrane (IDA); integral component of plasma membrane (IEA); lysosomal membrane (IEA); membrane raft (IEA); mitochondrion (IDA); neuron projection (IDA); neuronal cell body (IDA); perikaryon (IEA); presynaptic membrane (IDA); synaptic vesicle membrane (IEA)
Domains: Phosphatidylinositol 3-/4-kinase, catalytic domain